One subsystem of Jerby2010_Liver_Metabolism (BioModels MODEL1009150002), a genome-scale metabolic model of an unnamed organism: 10 reactions and 27 genes.

reaction | equation | compartment | EC | gene rule | PMID
alpha-amylase, extracellular (strch1 -> strch2) | 8 H2O + starch, structure 1 (1,6-{7[1,4-Glc], 4[1,4-Glc]}) -> 8 D-Glucose + starch, structure 2 (1,6-{2[1,4-Glc], [1,4-Glc]}) | extracellular | - | (6520.1) or (280.1) or (278.1) or (276.1) or (277.1) or (6519.1 and 11136.1) or (276.2) or (279.1) | -
alpha-amylase, extracellular (glygn2 -> glygn4) | glycogen, structure 2 (glycogenin-1,6-{7[1,4-Glc], 4[1,4-Glc]}) + 8 H2O -> 8 D-Glucose + glycogen, structure 4 (glycogenin-1,6-{2[1,4-Glc], [1,4-Glc]}) | extracellular | - | (6520.1) or (280.1) or (278.1) or (276.1) or (277.1) or (6519.1 and 11136.1) or (276.2) or (279.1) | -
UDPglucose pyrophosphohydrolase | H2O + UDPglucose -> D-Glucose 1-phosphate + 2 H+ + UMP | cytoplasm | 3.6.1.45, 3.6.1.8, 3.6.1.9 | (5167.1) or (5169.1) or (5168.1) | -
UDPglucose 6-dehydrogenase | H2O + 2 NAD+ + UDPglucose -> 3 H+ + 2 NADH + UDP-D-glucuronate | cytoplasm | 1.1.1.22 | 7358.1 | -
glycogen phosphorylase (glygn2 -> dxtrn) | glycogen, structure 2 (glycogenin-1,6-{7[1,4-Glc], 4[1,4-Glc]}) + 3 Phosphate -> phosphorylase-limit dextrin (glycogenin-1,6{4[1,4-Glc], 4[1,4-Glc]}) + 3 D-Glucose 1-phosphate | cytoplasm | - | (5834.1) or (5837.1) or (5836.1) | -
glycogen debranching enzyme | phosphorylase-limit dextrin (glycogenin-1,6{4[1,4-Glc], 4[1,4-Glc]}) + H2O -> D-Glucose + glycogen, structure 3 (glycogenin-7[1,4-Glc]) | cytoplasm | - | (178.4) or (178.5) or (178.1) or (178.3) or (178.2) or (178.6) | -
glycogen phosphorylase (amyls -> glc-D) | glycogen, structure 3 (glycogenin-7[1,4-Glc]) + 7 H2O -> Tyr-194 of apo-glycogenin protein (primer for glycogen synthesis) + 7 D-Glucose | cytoplasm | - | (5836.1) or (5837.1) or (5834.1) | -
glycogenin self-glucosylation | Tyr-194 of apo-glycogenin protein (primer for glycogen synthesis) + 8 UDPglucose -> primed glycogenin (glycogenin-8[1,4-Glc]) + 8 H+ + 8 UDP | cytoplasm | - | (8908.1) and (2998.1) or (2998.1) and (2992.1) or (2997.1) and (2992.1) or (8908.1) and (2997.1) | -
glycogen synthase (ggn -> glygn1) | primed glycogenin (glycogenin-8[1,4-Glc]) + 3 UDPglucose -> glycogen, structure 1 (glycogenin-11[1,4-Glc]) + 3 H+ + 3 UDP | cytoplasm | - | (8908.1) and (2997.1) or (2998.1) and (2992.1) or (2997.1) and (2992.1) or (8908.1) and (2998.1) | -
1,4-alpha-glucan branching enzyme (glygn1 -> glygn2) | glycogen, structure 1 (glycogenin-11[1,4-Glc]) -> glycogen, structure 2 (glycogenin-1,6-{7[1,4-Glc], 4[1,4-Glc]}) | cytoplasm | - | 2632.1 | -

Genes: 5834.1, 5837.1, 5836.1, 2632.1, 6520.1, 280.1, 278.1, 276.1, 277.1, 6519.1, 11136.1, 276.2, 279.1, 8908.1, 2998.1, 2992.1, 2997.1, 178.4, 178.5, 178.1, 178.3, 178.2, 178.6, 5167.1, 5169.1, 5168.1, 7358.1

Subsystem: Starch and Sucrose Metabolism